phenylethylamine degradation I

Organism: Homo sapiens
Source: HumanCyc (Pathway Commons 12) 2PHENDEG-PWY

Steps in order:

Step 1: 2-phenylethylamine + oxygen + H2O → phenylacetaldehyde + ammonia + hydrogen peroxide + H+
The enzymes that catalyze this reaction are copper quinoproteins that oxidize primary monoamines and are sensitive to inhibition by semicarbazide. They show little or no activity towards diamines (like histamine) or secondary and tertiary amines.
Inputs: 2-phenylethylamine + O2 + H2O
Outputs: ammonia + phenylacetaldehyde + hydrogen peroxide + H+
Location: cytosol
Enzyme or catalyst: RAO (AOC2) | HPAO (AOC3) [plasma membrane] (EC 1.4.3.21)
PMID: 19588076
Followed by: step 2

Step 2: phenylacetaldehyde + NAD+ + H2O → phenylacetate + NADH + 2 H+
Purified human mitochondrial aldehyde dehydrogenase (ALDH2) was shown to use phenylacetaldehyde as a substrate, with a low Km value (see below). A variety of other substrates were also tested (PMID 8605195). The oxidation of phenylacetaldehyde to phenylacetate has been shown to be due primarily to aldehyde dehydrogenase in guinea pig liver mitochondria, with some contribution from aldehyde oxidase (PMID 15230339, 15569272).
Inputs: phenylacetaldehyde + H2O + NAD+
Outputs: phenylacetate + NADH + 2 H+
Location: cytosol
Enzyme or catalyst: ALDHI | Fatty aldehyde dehydrogenase (ALDH3A2) [membrane] (EC 1.2.1.39)
Where:
  ALDHI = complex of 4 mitochondrial aldehyde dehydrogenase subunit (ALDH2)
PMID: 8605195

Genes (4): ALDH2, ALDH3A2, AOC2, AOC3